Decreased, insulin-induced gene 1 (INSIG1) protein activity
Key event 2268, AOP-Wiki

Level of organisation: Cellular
Cell type: eukaryotic cell
Component: process decreased circulating total protein level (MP:0005567), object insulin-induced gene 1 protein (PR:000009056), action decreased
Upstream events: Activation, Pregnane-X receptor, NR1I2
Downstream events: Increased, Sterol Regulatory Element Binding Protein 2 (SREBP2) protein expression
Taxa (evidence): mammals (high)
Life stages: All life stages (moderate)
Sex: Unspecific (high)

Part of:
- Activation, Pregnane-X receptor, NR1I2 leads to increased plasma low-density lipoprotein (LDL) cholesterol via increased cholesterol synthesis (AOP 545, as key event)
- Activation, Pregnane-X receptor, NR1I2 leads to increased plasma low-density lipoprotein (LDL) cholesterol via increased PCSK9 protein expression (AOP 548, as key event)

How it works:
Insulin-induced gene 1 (INSIG1) is a transmembrane protein in the endoplasmic reticulum membrane (Ouyang et al. 2020). INSIG1 has an important role in lipid synthesis regulation. At low cholesterol levels, INSIG1 has lower binding affinity for SREBP cleavage-activating protein (SCAP), allowing free SCAP to bind to Coat Protein Complex II (COPII; Ouyang et al. 2020). The SCAP-COPII complex enables Sterol Regulatory Element Binding Proteins (SREBPs) to move through the endoplasmic reticulum to the Golgi, where membrane-bound transcription factor site-1-protease (S1P) and site-2-protease (S2P) enable proteolytic processing that allows SREBPs to enter the nucleus (Yabe et al. 2022; Yang et al. 2022). In the nucleus, SREBP2 increase gene expression for enzymes involved in cholesterol synthesis (Ouyang et al. 2020; Itkonen et al., 2023). At high cholesterol levels, INSIG1 binds to SCAP, competitively inhibiting the ability of SCAP to bind to COPII (Ouyang et al. 2020). SREBPs are retained in the endoplasmic reticulum rather than being transferred to the Golgi, reducing levels of cholesterol synthesis (Ouyang et al. 2020; Itkonen et al., 2023).

How it is measured or detected:
Real time PCR can be used to measure INSIG1 transcript abundance, which is an indirect – and only semi-quantitative indicator of INSIG1 protein abundance. INSIG1 protein can be measured via Western blotting or enzyme immunoassay.

Taxonomic applicability:
Life Stage: All life stages.
Sex: Applies to both males and females.
Taxonomic: Primarily studied in humans and laboratory rodents.

References:
Itkonen, A., Hakkola, J., and Rysa, J. 2023. Adverse outcome pathway for pregnane X receptor‑induced hypercholesterolemia. Archives of Toxicology 97: 2861–2877.
Ouyang, S., Mo, Z., Sun, S., Yin, K., and Lv, Y. 2020. Emerging role of Insig-1 in lipid metabolism and lipid disorders. Clinica Chimica Acta 508: 206–212.
Yabe, D., Brown, M.S., and Goldstein, J.L. 2002. Insig-2, a second endoplasmic reticulum protein that binds SCAP and blocks export of sterol regulatory element-binding proteins. Proceedings of the National Academy of Sciences 99(20): 12753–12758.
Yang, T., Espenshade, P.J., Wright, M.E., Yabe, D., Gong, Y., Aebersold, R., Goldstein, J.L., and Brown, M.S. 2002. Crucial step in cholesterol homeostasis: sterols promote binding of SCAP to INSIG-1, a membrane protein that facilitates retention of SREBPs in ER. Cell 110: 489–500.
NOTE: Italics indicate edits from John Frisch October 2024.